phorbolol myristate acetate
Mus musculus, Comparative Toxicogenomics Database, MeSH C016658

Phorbolol myristate acetate results in increased expression of protein:
- Fos, Jun, Ptgs2, Rela (PMID 19931518)

Phorbolol myristate acetate results in increased expression of protein modified form:
- Cebpb (PMID 19931518)

Phorbolol myristate acetate results in increased expression of mRNA:
- Ptgs2 (PMID 19931518)

Interactions in context:
- 3-caffeoyl-4-dicaffeoylquinic acid inhibits the reaction [phorbolol myristate acetate results in increased expression of CEBPB protein modified form] (PMID 19931518)
- 3-caffeoyl-4-dicaffeoylquinic acid inhibits the reaction [phorbolol myristate acetate results in increased expression of JUN protein] (PMID 19931518)
- 3-caffeoyl-4-dicaffeoylquinic acid inhibits the reaction [phorbolol myristate acetate promotes the reaction [PTGS2 protein results in increased abundance of Dinoprostone]] (PMID 19931518)
- 3-caffeoyl-4-dicaffeoylquinic acid inhibits the reaction [phorbolol myristate acetate results in increased expression of PTGS2 mRNA] (PMID 19931518)
- 3-caffeoyl-4-dicaffeoylquinic acid inhibits the reaction [phorbolol myristate acetate results in increased expression of PTGS2 protein] (PMID 19931518)
- phorbolol myristate acetate promotes the reaction [PTGS2 protein results in increased abundance of Dinoprostone] (PMID 19931518)
